Pathway figure: Multidimensional protective mechanisms of lactate signaling in the brain
Paper: The lactate shuttle in ageing: a metabolic bridge between muscle fatigue and brain resilience. Yu Zhang, et al. Front Physiol. 2026 May 29;17(NA). PMC13259951, F2
Text mining of the figure suggests these Homo sapiens genes: HCAR1, SOD2, BDNF

Caption: The multidimensional protective mechanisms of lactate signaling in the brain. This figure illustrates the major pathways through which lactate may support brain resilience. Lactate contributes to neuroplasticity through histone lactylation and neurotrophic signaling, including BDNF-related mechanisms. It may also help maintain cerebral homeostasis by influencing neurovascular coupling and modulating neuroimmune responses, particularly microglial inflammatory signaling. In addition, lactate may support mitochondrial function and antioxidant defense, thereby helping limit oxidative stress. These interconnected actions suggest that lactate is not only a metabolic substrate but also a pleiotropic signaling mediator linking peripheral exercise to adaptive responses in the brain. BDNF, brain-derived neurotrophic factor; HCAR1, hydroxycarboxylic acid receptor 1; HIF-1α, hypoxia-inducible factor 1α; NF-κB, nuclear factor kappa B; PGC-1α, peroxisome proliferator-activated receptor gamma coactivator 1α; SOD2, superoxide dismutase 2; TrkB, tropomyosin receptor kinase B
